DSB repair by NHEJ and HR
The role of ubiquitin-dependent segregase p97 (VCP or Cdc48) in chromatin dynamics after DNA double strand breaks. Ignacio Torrecilla, et al. Philos Trans R Soc Lond B Biol Sci. 2017 Oct 5;372(1731):20160282. PMC5577460, Figure 1

Schematic representation of DSB repair by NHEJ and HR. The broken DNA double strand ends are bound by the Ku70/80 heterodimer, which protects them from extensive end resection. (a) Binding and subsequent phosphorylation by DNA-PKcs marks the decision for repair via NHEJ pathway and the broken ends are juxtaposed. The broken ends are mildly processed by different nucleases, helicases and slightly extended by DNA polymerases, to prepare them for re-ligation via the XRCC4-LigIV-XLF complex. This repair mechanism is cell cycle-independent and considered to be error-prone. (b) Extensive end-resection by MRE11 (part of the MRN complex) and CtIP nucleases initiates repair via the HR pathway. The 3′-ssDNA overhangs are protected by ssDNA-binding protein RPA, which is consequently replaced by the recombinase RAD51 which is loaded by BRCA2. RAD51 initiates the homology search on the sister chromatid and strand invasion to copy the lost DNA region and thus perform error-free DNA repair. This pathway is mainly executed in late S- and G2-phases of the cell cycle, when a sister chromatid is available.

Text mining of the figure suggests these Homo sapiens genes: PRKDC, XRCC5, RAD50, NHEJ1, PAXX, BRCA2, WRN, DCLRE1C, XRCC6, RRAD, RPA3, XRCC4, RECQL4, RPA2, BRCA1, RPA1
